Organism: Burkholderia cenocepacia (strain ATCC BAA-245 / DSM 16553 / LMG 16656 / NCTC 13227 / J2315 / CF5610) (Burkholderia cepacia (strain J2315))

Sub-pathway: L-isoleucine from 2-oxobutanoate
Step 2 of 4: Ketol-acid reductoisomerase (NADP(+)), gene ilvC (BceJ2315_23170), UniProt B4E5N5, EC 1.1.1.86
  (2R)-2,3-dihydroxy-3-methylbutanoate + NADP(+) = (2S)-2-acetolactate + NADPH + H(+) [RHEA:22068]
  (2R,3R)-2,3-dihydroxy-3-methylpentanoate + NADP(+) = (S)-2-ethyl-2-hydroxy-3-oxobutanoate + NADPH + H(+) [RHEA:13493]
  Cofactors: Mg(2+)
  Evidence for the pathway: by sequence model

Pathway: L-isoleucine biosynthesis (amino-acid biosynthesis) in Burkholderia cenocepacia (strain ATCC BAA-245 / DSM 16553 / LMG 16656 / NCTC 13227 / J2315 / CF5610) (Burkholderia cepacia (strain J2315)).
